Type: chemical
Organism: Homo sapiens

Targets:
1. [this chemical] up-regulates the activity of NR1I2 by chemical activation. PMID 27551952
2. [this chemical] up-regulates the activity of OXER1 by chemical activation. PMID 27551952
3. [this chemical] up-regulates the quantity of monoisononyl phthalate (chemical) as its precursor. PMID 33125036

Regulator: diisononyl phthalate
Identifier: CHEBI:35459